EC 4.2.3.15: myrcene synthase

Class: Lyases (EC 4.-.-.-) > Carbon-oxygen lyases (EC 4.2.-.-) > Acting on phosphates (EC 4.2.3.-)
Reaction catalysed:
- (2E)-geranyl diphosphate = beta-myrcene + diphosphate
Rhea reactions: (2E)-geranyl diphosphate = beta-myrcene + diphosphate (RHEA:16965)
Comments:
- Mg(2+) is essentially ineffective as the divalent metal ion cofactor.
- Formerly EC 4.1.99.9.
Cofactors recorded on its proteins: Mg(2+) (42), Mn(2+) (39), K(+) (3)
Pathways recorded on its proteins:
- Secondary metabolite biosynthesis; terpenoid biosynthesis (37)
- Terpene metabolism; oleoresin biosynthesis (3)
- Terpene metabolism; (4S)-limonene biosynthesis; (4S)-limonene from geranyl diphosphate (1)
- Terpene metabolism; (-)-alpha-pinene biosynthesis; (-)-alpha-pinene from geranyl diphosphate (1)

Swiss-Prot proteins (44 in 22 organisms):
- Abies grandis (Grand fir) (Pinus grandis): ag2 (O24474)
- Antirrhinum majus (Garden snapdragon): Oc15 (Q84ND0), 1e20 (Q84NC9)
- Arabidopsis thaliana (Mouse-ear cress): TPS24 (Q9LRZ6), TPS10 (Q9ZUH4)
- Badhamia polycephala (Many-headed slime mold) (Physarum polycephalum): TPS1 (P9WEY7)
- Cannabis sativa (Hemp) (Marijuana): TPS15CT (A0A4Y5QWK5), TPS1 (A7IZZ1), TPS2 (A7IZZ2), TPS3FN (A0A1V0QSF8), TPS4FN (A0A1V0QSG6), TPS5FN (A0A1V0QSG0), TPS7FN (A0A1V0QSF6), TPS8FN (A0A1V0QSF3)
- Coffea arabica (Arabian coffee): TPS1 (A0A6P6W6H5), TPS2 (R4YXW8), TPS3 (R4YZC3)
- Cyclocybe aegerita (Black poplar mushroom) (Agrocybe aegerita): Agr4 (A0A5Q0QP64)
- Dictyostelium discoideum (Social amoeba): TPS3 (Q86II4), TPS9 (Q54YE2)
- Hedychium coronarium (White butterfly ginger-lily): TPS7 (W6HUT3)
- Humulus lupulus (European hop): B6SCF4
- Nicotiana alata (Winged tobacco) (Persian tobacco): TER (H6WZF2)
- Nicotiana langsdorffii (Langsdorff's tobacco): TER (H2ELN1)
- Nicotiana suaveolens (Australian tobacco): CIN (A5Y5L5)
- Ocimum basilicum (Sweet basil): MYS (Q5SBP1)
- Pinus contorta (Shore pine) (Lodgepole pine): TPS-1,8cin (R9QMZ0), TPS-(-)camp/(+)Apin1 (R9QMY8)
- Psilocybe cubensis (Psychedelic mushroom) (Stropharia cubensis): cubC (A0A8H7XP09)
- Quercus ilex (Holly oak): Q93X23
- Salvia fruticosa (Greek sage): CinS1 (A6XH05)
- Salvia pomifera (Apple sage): SabS1 (A6XH06)
- Solanum habrochaites (Wild tomato) (Lycopersicon hirsutum): TPS12 (G8H5M8), TPS17 (G8H5N0), TPS9 (G8H5M7), TPS14a (G8H5M9), TPS14b (G8H5N1)
- Solanum lycopersicum (Tomato) (Lycopersicon esculentum): TPS12 (D5KXD2), TPS17 (G5CV52), TPS3 (G1JUH1), TPS9 (O64961)
- Zea mays (Maize): TPS11 (Q1EG72), TPS26 (A0A1D6LTV0), TPS6 (Q5GJ60)
